Ortholog: tungstate transport system ATP-binding protein
KEGG ortholog K06857
Symbol: tupC, vupC
EC: 7.3.2.6

Reactions catalysed:
ATP + H2O + Tungstate <=> ADP + Orthophosphate + Tungstate (R10531)

Pathways:
ABC transporters (map02010)

Functional classification:
KEGG Orthology (KO) > Brite Hierarchies > Protein families: signaling and cellular processes > Transporters
Enzymes > 7. Translocases > 7.3  Catalysing the translocation of inorganic anions and their chelates > 7.3.2  Linked to the hydrolysis of a nucleoside triphosphate > 7.3.2.6  ABC-type tungstate transporter
Transporters > ABC transporters, prokaryotic type > Mineral and organic ion transporters > Tungstate transporter

Cross-references:
COG: COG1126
GO: 1901238
TC: 3.A.1.6.2 3.A.1.6.4

References:
Makdessi K et al. Tungstate Uptake by a highly specific ABC transporter in Eubacterium acidaminophilum. J Biol Chem 276:24557-64 (2001) doi:10.1074/jbc.M101293200
